One subsystem of iECSP_1301, a genome-scale metabolic model of Escherichia coli O157:H7 str. TW14359: 7 reactions.

Boundary reactions, cytosol, leaves the system: P-Cresol; 5'-deoxyribose; Aminoacetaldehyde; S-Adenosyl-4-methylthio-2-oxobutanoate; (2R,4S)-2-methyl-2,3,3,4-tetrahydroxytetrahydrofuran; Oxamate.

Boundary reactions, periplasm, leaves the system: 2 3 2'3' Tetrakis beta hydroxymyristoyl D glucosaminyl 1 6 beta D glucosamine 1 4' bisphosphate.

Subsystem: Intracellular demand